Pathway figure: Functional interactions between genes under positive selection in the insulin signaling pathway (ingenuity pathway analysis, IPA)
Paper: Comparative genomics of cetartiodactyla: energy metabolism underpins the transition to an aquatic lifestyle. Davina Derous, et al. Conserv Physiol. 2021;9(1):coaa136. PMC7816800, F4
Possible Homo sapiens genes, matched automatically to the figure's text: VAMP2, CBL, CRK, GAB1, PTEN, SOCS3, GRB2, BAD, GRB10, ACLY, LIPE
Possible Mus musculus genes, matched automatically to the figure's text: Vamp2, Cbl, Crk, Gab1, Pten, rs, Socs3, Grb2, Bad, am, Grb10, Acly, Lipe

Caption: Functional interactions between genes under positive selection in the insulin signaling pathway (ingenuity pathway analysis, IPA). Genes with functionally relevant amino-acid substitutions (PROVEAN score ≤ −2.5) coloured in yellow. Possible downstream effects of these genes were visualized using the molecule activity predictor (MAP) tool in IPA (see prediction legend). The interactions highlight evolutionary changes in glucose metabolism.
